Nebivolol
organism not stated, Comparative Toxicogenomics Database, MeSH D000068577

Nebivolol binds to protein:
- HTR1A (PMID 2462161)

Interactions in context:
- Nebivolol binds to and results in decreased activity of ADRB1 protein (PMID 1383620, 17324145)
- Nebivolol inhibits the reaction [8-Hydroxy-2-(di-n-propylamino)tetralin binds to HTR1A protein] (PMID 2462161)

Effects on cell and tissue processes:
- Nebivolol results in increased vasodilation (PMID 18192850)
